Organism: Mus musculus
Source: CORUM 5.0

Subunits:
1. Braf
2. Ksr1
3. Map2k1

Complex: Ksr1-Mek-Braf complex, EGF induced